# Phospholipase A1 verutoxin-2a (UniProt P0DMB7, HMDBP13906); also called VT-2a

Organism: Vespa velutina
EC: 3.1.1.32, 3.1.1.5
Specific function: Catalyzes the hydrolysis of emulsified phosphatidylcholine (2258 umol/min/mg) and has a moderate activity to hydrolyze lysophosphatidylcholine (1018 umol/min/mg), but is unable to hydrolyze sphingomyelin. Shows a potent direct hemolytic activity on red blood cells of mice (98.8% of hemolysis at 3.0 ug/ml).

## Associated metabolites
Lysophosphatidylcholine

## Gene Ontology
Biological process: lipid catabolic process; hemolysis in other organism
Cellular component: extracellular region
Molecular function: 1-acyl-2-lysophosphatidylserine acylhydrolase activity; phosphatidylcholine 1-acylhydrolase activity; phosphatidylserine 1-acylhydrolase activity

## References
PMID 10484737